# FHL3
Organism: Homo sapiens

Complexes listed under this subunit:
1. FHL3 homodimer complex: FHL3 [CORUM; PMID 11046156]